Target: MYO1G
Organism: Homo sapiens
Identifier: B0I1T2
Protein name: Unconventional myosin-Ig

Regulation collected from pathway and interaction resources:
- MYC (Myc proto-oncogene protein) inhibits MYO1G [SPIKE; PMID 17093053]

Intercellular roles and location: intracellular, plasma membrane